toyocamycin biosynthesis

Organisms with evidence: Streptomyces rimosus
Source: MetaCyc
The source copy stores no step order; order and directions below are inferred from shared metabolites.

Reactions in order:
1. preQ0 + 5-phospho-α-D-ribose 1-diphosphate => 5-phospho-α-D-ribose-1-preQ0 + diphosphate (EC 2.4.2.-; RXN-12150)
   enzyme: preQ0 phosphoribosyltransferase [Streptomyces rimosus], encoded by toyH (B6CWJ1)
2. 5-phospho-α-D-ribose-1-preQ0 + NADPH + 2 H+ => [(1R,2R,3S,4S)-4-{5-cyano-4-oxo-3H-pyrrolo[2,3-d]pyrimidin-7-yl}-2,3-dihydroxycyclopentyl]methyl phosphate + ammonium + NADP+ (EC 1.7.1.-; RXN-12151)
   enzyme: 5-phospho-α-D-ribose-1-preQ0 reductase [Streptomyces rimosus], encoded by toyE (B6CWI8)
3. GTP + [(1R,2R,3S,4S)-4-{5-cyano-4-oxo-3H-pyrrolo[2,3-d]pyrimidin-7-yl}-2,3-dihydroxycyclopentyl]methyl phosphate + L-aspartate => succinylo-toyocamycin phosphate + GDP + phosphate + 2 H+ (EC 6.3.4.-; RXN-12152)
   enzyme: succinylo-toyocamycin phosphate synthase [Streptomyces rimosus], encoded by toyG (B6CWJ0)
4. succinylo-toyocamycin phosphate => toyocamycin phosphate + fumarate (EC 4.3.2.-; RXN-12153)
   enzyme: succinylo-toyocamycin phosphate lyase [Streptomyces rimosus], encoded by toyF (B6CWI9)
5. toyocamycin phosphate + H2O => toyocamycin + phosphate (EC 3.1.3.-; RXN-12154)
   enzyme: toyocamycin phosphate phosphatase [Streptomyces rimosus], encoded by toyI (B6CWJ2)

Genes (5): toyH, toyE, toyG, toyF, toyI

Identifier: PWY-6720
Pathway class: Antibiotic Biosynthesis
Expected taxonomic range: Streptomyces
